References for The Divalent and Trivalent Cation-transporting Monoterpenoid, Hinokitiol (Hinokitiol) Family (TC 1.D.79)

Cioffi, A.G., J. Hou, A.S. Grillo, K.A. Diaz, and M.D. Burke. (2015). Restored Physiology in Protein-Deficient Yeast by a Small Molecule Channel. J. Am. Chem. Soc. 137: 10096-10099.
Grillo, A.S., A.M. SantaMaria, M.D. Kafina, A.G. Cioffi, N.C. Huston, M. Han, Y.A. Seo, Y.Y. Yien, C. Nardone, A.V. Menon, J. Fan, D.C. Svoboda, J.B. Anderson, J.D. Hong, B.G. Nicolau, K. Subedi, A.A. Gewirth, M. Wessling-Resnick, J. Kim, B.H. Paw, and M.D. Burke. (2017). Restored iron transport by a small molecule promotes absorption and hemoglobinization in animals. Science 356: 608-616.